MNXR113696: dimethylallyl-diphosphate:brevianamide-F dimethylallyl-C-2-transferase

Reaction: tryprostatin B + diphosphate = brevianamide F + dimethylallyl diphosphate
Mass and charge balanced.
EC numbers: 2.5.1.106 (tryprostatin B synthase)

The same reaction in each source database:
- KEGG R10340 (dimethylallyl-diphosphate:brevianamide-F dimethylallyl-C-2-transferase): Dimethylallyl diphosphate + Brevianamide F <=> Diphosphate + Tryprostatin B
- MetaCyc RXN-14418: prenyl diphosphate + brevianamide F => diphosphate + tryprostatin B
- Rhea 35939: brevianamide F + dimethylallyl diphosphate = tryprostatin B + diphosphate
- ModelSEED rxn40168 (dimethylallyl-diphosphate:brevianamide-F dimethylallyl-C-2-transferase): DMAPP + Brevianamide F = PPi + H+ + Tryprostatin B
